Organism: Helicobacter pylori (strain Shi470)

Member: Phosphatidylglycerol--prolipoprotein diacylglyceryl transferase, gene lgt (HPSH_05035), UniProt B2UUA1, EC 2.5.1.145
  L-cysteinyl-[prolipoprotein] + a 1,2-diacyl-sn-glycero-3-phospho-(1'-sn-glycerol) = an S-1,2-diacyl-sn-glyceryl-L-cysteinyl-[prolipoprotein] + sn-glycerol 1-phosphate + H(+) [RHEA:56712]
  Location: Cell inner membrane; Multi-pass membrane protein
  Evidence for the pathway: by sequence model

Pathway: lipoprotein biosynthesis (diacylglyceryl transfer) (protein modification) in Helicobacter pylori (strain Shi470).
